Organism: Homo sapiens
Source: UniProt tissue, tissue

Members (3):
- FOXA3, MAD1L1, MSI1

Category: Hepatoma cell lines